Organism: Homo sapiens
Source: PhosphoSitePlus regulatory sites

Modified sites with a known effect (9):
- S56 phosphorylation: LPGSRRTsAGSRRRT | process: cell growth, induced | PMID 34087103
- S59 phosphorylation: SRRTSAGsRRRTSPP | process: cell growth, induced | PMID 34087103
- T63 phosphorylation: SAGSRRRtSPPVSVR | domain Syntaphilin | process: cell growth, induced | PMID 34087103
- S64 phosphorylation: AGSRRRTsPPVSVRD | domain Syntaphilin | process: cell growth, induced | PMID 34087103
- K111 ubiquitylation: DTEIDDLkTQLSRMQ | domain Syntaphilin | function: molecular association, regulation | process: carcinogenesis, inhibited; cell motility, inhibited | protein binding: TUBA1A (induced) | PMID 29898993
- K153 ubiquitylation: KQVIDTVkNNLIDKD | domain Syntaphilin | function: molecular association, regulation | process: carcinogenesis, inhibited; cell motility, inhibited | protein binding: TUBA1A (induced) | PMID 29898993
- K175 ubiquitylation: VDINIQNkKLETLLH | process: carcinogenesis, inhibited; cell motility, inhibited | PMID 29898993
- K295 ubiquitylation: PASNTYEkLLCGMEA | process: carcinogenesis, inhibited; cell motility, inhibited | PMID 29898993
- K415 ubiquitylation: EEAAVAEkEPKSYWS | process: carcinogenesis, inhibited; cell motility, inhibited | PMID 29898993

Protein: SNPH (syntaphilin)
Protein type: Membrane protein, integral; Vesicle
UniProt: O15079-2
